Candidate Homo sapiens genes, from OCR of the figure and alias matching: IFNAR1, IFNAR2, TYK2, JAK1, MYD88, STAT2, STAT1, MAVS, TRAF3, TANK, IRF9

Caption: Filoviruses inhibit the type I IFN response at multiple steps. This figure shows a simplified schematic of the type I IFN signal pathway. Viral PAMPs (e.g., dsRNA, endosomal ssRNA) are detected by host PRRs, such as RLRs (e.g., MDA5, RIG-I) and TLRs, which lead to the production of type I IFNs (IFNα/β) and pro-inflammatory cytokines. Binding of IFNα/β to the receptor complex IFNAR1/2 activates the JAK/STAT pathway leading to the expression of IFN-stimulated genes (ISGs). Filovirus proteins (in red) target different steps of these pathways
Paper: Filovirus Strategies to Escape Antiviral Responses. Judith Olejnik, et al. Curr Top Microbiol Immunol. ;411:293-322. PMC5973841, Fig. 2
Pathway figure: Filoviruses inhibit the type I IFN response at multiple steps
